Reaction: (9Z,12Z,15Z)-Octadecatrienoic acid + Reduced acceptor + Oxygen <=> Stearidonic acid + Acceptor + 2 H2O
KEGG reaction R07861

## Equation
(9Z,12Z,15Z)-Octadecatrienoic acid + Reduced acceptor + Oxygen <=> Stearidonic acid + Acceptor + 2 H2O

## Compounds
* H2O (C00001, H2O)
* Oxygen (C00007, O2)
* Acceptor (C00028)
* Reduced acceptor (C00030)
* (9Z,12Z,15Z)-Octadecatrienoic acid (C06427, C18H30O2)
* Stearidonic acid (C16300, C18H28O2)

## Substrate-product pairs
* (9Z,12Z,15Z)-Octadecatrienoic acid / Stearidonic acid (RC00917)

## Pathways
* alpha-Linolenic acid metabolism (map00592)
* Biosynthesis of secondary metabolites (map01110)

## Enzymes
* (EC 1.14.19.-)

## Orthologs
* acyl-CoA 6-desaturase (Delta-6 desaturase) (FADS2, K10226): human FADS2
